Curated chemical-gene interactions, Comparative Toxicogenomics Database
Organism: Homo sapiens

Interactions in context:
- the compound affects the reaction [Adenosine analog binds to and affects the activity of ADORA1 protein] (PMID 20571079)
- the compound affects the reaction [Adenosine analog binds to and affects the activity of ADORA3 protein] (PMID 20571079)

Compound: PD 81723 (MeSH C075004)
